Pathway figure: Schematic diagram of NFKB activation circuits and oxygen-signaling mechanisms
Paper: Science review: Redox and oxygen-sensitive transcription factors in the regulation of oxidant-mediated lung injury: role for nuclear factor-κB. John J Haddad. Crit Care. 2002;6(6):481-490. PMC153445, Figure 5
Possible Homo sapiens genes, matched automatically to the figure's text: RELB, RELA, NFKB1, REL, NFKB2, NLRP1

Caption: Schematic diagram of NF-κB activation circuits and oxygen-signaling mechanisms. Reduction of oxidized glutathione (GSSG) to glutathione (GSH), which is blocked by 1,3-bis-(2-chloroethyl)-1-nitrosourea (BCNU), leads to increasing intracellular stores of GSSG, a potent inhibitor of NF-κB transcription factor DNA binding. The pathway leading to the formation of GSH by the action of γ-glutamylcysteine synthetase (GCS) is blocked by L-buthionine-(S,R)-sulfoximine (BSO), inducing an irreversible inhibition of NF-κB activation. Reactive oxygen species (ROS) are key components of the pathways leading to the activation of NF-κB, whose binding activity is obliterated by N-acetyl-L-cysteine (NAC) and pyrrolidine dithiocarbamate (PDTC), potent scavengers of ROS. Although NAC is elevating reduced GSH, it is unknown whether this mechanism induces NF-κB activation independently from the antioxidant effects of this inhibitor. PDTC elevates GSSG concentration by GSH oxidation, a pro-oxidant effect characteristic of dithiocarbamates, thereby mediating NF-κB inhibition. Upon NF-κB DNA binding, cascades of hyperoxia-responsive genes are activated, which have the potential to modulate cellular response to oxidative injury. ROOH, highly reactive peroxide.
